Class: voltage-gated ion channel

Ligands:
Approved drug: dapagliflozin (activator, activation; pEC50 4.0; human; PMID 38891889)

Target: K2P7.1
Family: Two-pore domain potassium channels  (K2P)
Genes: human KCNK7; mouse Kcnk7; rat Kcnk7